Folate Metabolism in Escherichia coli CFT073
Subsystem of ic_1306, a genome-scale metabolic model of Escherichia coli CFT073. It holds 9 reactions and 10 genes.

1. Glycolaldehyde dehydrogenase, EC 1.2.1.21
   Glycolaldehyde + H2O + Nicotinamide adenine dinucleotide → Glycolate + 2 H+ + Nicotinamide adenine dinucleotide - reduced  (cytosol)
   Genes: C_RS08645

2. Formate-tetrahydrofolate ligase, EC 6.3.4.3
   ATP + Formate + 5,6,7,8-Tetrahydrofolate → 10-Formyltetrahydrofolate + ADP + Phosphate  (cytosol)

3. Formyltetrahydrofolate deformylase, EC 3.5.1.10
   10-Formyltetrahydrofolate + H2O → Formate + H+ + 5,6,7,8-Tetrahydrofolate  (cytosol)
   Genes: C_RS07935

4. Glycine Cleavage System, EC 1.4.4.2, 1.8.1.4, 2.1.2.10
   Glycine + Nicotinamide adenine dinucleotide + 5,6,7,8-Tetrahydrofolate → CO2 + 5,10-Methylenetetrahydrofolate + Nicotinamide adenine dinucleotide - reduced + Ammonium  (cytosol)
   Genes: C_RS16550 and C_RS16545 and gcvT and C_RS00680

5. Methylenetetrahydrofolate dehydrogenase (NADP), EC 1.5.1.5
   5,10-Methylenetetrahydrofolate + Nicotinamide adenine dinucleotide phosphate ⇌ 5,10-Methenyltetrahydrofolate + Nicotinamide adenine dinucleotide phosphate - reduced  (cytosol)
   Genes: C_RS02980

6. Methenyltetrahydrofolate cyclohydrolase, EC 3.5.4.9, 1.5.1.15
   H2O + 5,10-Methenyltetrahydrofolate ⇌ 10-Formyltetrahydrofolate + H+  (cytosol)
   Genes: C_RS02980

7. Tetrahydrofolate aminomethyltransferase, EC 2.1.2.10
   H2O + 5,10-Methenyltetrahydrofolate → 5-Formyltetrahydrofolate + H+  (cytosol)
   Genes: C_RS14580

8. Aminomethyltransferase, EC 2.1.2.10
   5-Formyltetrahydrofolate + H+ → H2O + 5,10-Methenyltetrahydrofolate  (cytosol)
   Genes: C_RS16585

9. 5,10-methylenetetrahydrofolate reductase (NADH), EC 1.5.1.20
   2 H+ + 5,10-Methylenetetrahydrofolate + Nicotinamide adenine dinucleotide - reduced → 5-Methyltetrahydrofolate + Nicotinamide adenine dinucleotide  (cytosol)
   Genes: C_RS23155

Genes: C_RS16585, C_RS07935, C_RS08645, C_RS16550, C_RS16545, gcvT, C_RS00680, C_RS02980, C_RS23155, C_RS14580